Enzyme: glucuronosyl-galactosyl-proteoglycan 4-alpha-N-acetylglucosaminyltransferase
EC 2.4.1.223
Class: Transferases > Glycosyltransferases > Hexosyltransferases
Systematic name: UDP-N-acetyl-alpha-D-glucosamine:[protein]-3-O-(beta-D-GlcA-(1->3)-beta-D-Gal-(1->3)-beta-D-Gal-(1->4)-beta-D-Xyl)-L-serine 4IV-alpha-N-acetyl-D-glucosaminyltransferase (configuration-retaining)
Also called: alpha-N-acetylglucosaminyltransferase I; alpha1,4-N-acetylglucosaminyltransferase; glucuronosylgalactosyl-proteoglycan 4-alpha-N-acetylglucosaminyltransferase; UDP-N-acetyl-D-glucosamine:beta-D-glucuronosyl-(1->3)-beta-D-galactosyl-(1->3)-beta-D-galactosyl-(1->4)-beta-D-xylosyl-proteoglycan 4IV-alpha-N-acetyl-D-glucosaminyltransferase; glucuronyl-galactosyl-proteoglycan 4-alpha-N-acetylglucosaminyltransferase

Reaction
- UDP-N-acetyl-alpha-D-glucosamine + [protein]-3-O-(beta-D-GlcA-(1->3)-beta-D-Gal-(1->3)-beta-D-Gal-(1->4)-beta-D-Xyl)-L-serine = UDP + [protein]-3-O-(alpha-D-GlcNAc-(1->4)-beta-D-GlcA-(1->3)-beta-D-Gal-(1->3)-beta-D-Gal-(1->4)-beta-D-Xyl)-L-serine

Reactions in KEGG
- UDP-N-acetyl-D-glucosamine + G00157 <=> UDP + G00162 (R05930)
- UDP-N-acetyl-alpha-D-glucosamine + 3-beta-D-Glucuronosyl-3-beta-D-galactosyl-4-beta-D-galactosyl-O-beta-D-xylosylprotein <=> UDP + alpha-N-Acetyl-D-glucosaminyl-(1->4)-beta-D-glucuronosyl-(1->3)-beta-D-galactosyl-(1->3)-beta-D-galactosyl-(1->4)-beta-D-xylosylproteoglycan (R07397)

Substrates
- UDP-N-acetyl-alpha-D-glucosamine; [protein]-3-O-(beta-D-GlcA-(1->3)-beta-D-Gal-(1->3)-beta-D-Gal-(1->4)-beta-D-Xyl)-L-serine

Products
- UDP; [protein]-3-O-(alpha-D-GlcNAc-(1->4)-beta-D-GlcA-(1->3)-beta-D-Gal-(1->3)-beta-D-Gal-(1->4)-beta-D-Xyl)-L-serine

Pathways
- Glycosaminoglycan biosynthesis - heparan sulfate / heparin (map00534)
- Metabolic pathways (map01100)

Comment
- Enzyme involved in the initiation of heparin and heparan sulfate synthesis, transferring GlcNAc to the (GlcA-Gal-Gal-Xyl-)Ser core. Apparently products of both the human EXTL2 and EXTL3 genes can catalyse this reaction. In Caenorhabditis elegans, the product of the rib-2 gene displays this activity as well as that of EC 2.4.1.224, glucuronosyl-N-acetylglucosaminyl-proteoglycan 4-alpha-N-acetylglucosaminyltransferase. For explanation of the use of a superscript in the systematic name, see {iupac/2carb/37#372::2-Carb-37.2}.

Orthologs
- alpha-1,4-N-acetylglucosaminyltransferase EXTL2 (EXTL2, K02369): human EXTL2
- alpha-1,4-N-acetylglucosaminyltransferase EXTL3 (EXTL3, K02370): human EXTL3

History
- EC 2.4.1.223 created 2002, modified 2016

References
- Kitagawa H et al. The tumor suppressor EXT-like gene EXTL2 encodes an alpha1, 4-N-acetylhexosaminyltransferase that transfers N-acetylgalactosamine and N-acetylglucosamine to the common glycosaminoglycan-protein linkage region. The key enzyme for the chain initiation of heparan sulfate. J Biol Chem 274:13933-7 (1999) PMID:10318803
- Kitagawa H et al. rib-2, a Caenorhabditis elegans homolog of the human tumor suppressor EXT genes encodes a novel alpha1,4-N-acetylglucosaminyltransferase involved in the biosynthetic initiation and elongation of heparan sulfate. J Biol Chem 276:4834-8 (2001) PMID:11121397
